MNXR145160: 3 hydroxyacyl CoA dehydrogenase 3 oxohexacosyl CoA peroxisomal

Reaction: NADH (MNXM10) + 3-oxohexacosanoyl-CoA (MNXM1106079) = NAD(+) (MNXM8) + S 3 Hydroxyhexacosyl CoA (MNXM91798)
Not balanced or not checked.
Compounds:
- NADH (MNXM10; chebi:57945), C21H27N7O14P2, charge -2, SMILES NC(=O)C1=CN([C@@H]2O[C@H](COP(=O)([O-])OP(=O)([O-])OC[C@H]3O[C@@H](N4C=NC5=C4N=CN=C5N)[C@H](O)[C@@H]3O)[C@@H](O)[C@H]2O)C=CC1
- 3-oxohexacosanoyl-CoA (MNXM1106079; chebi:73980), C47H80N7O18P3S, charge -4, SMILES CCCCCCCCCCCCCCCCCCCCCCCC(=O)CC(=O)SCCNC(=O)CCNC(=O)[C@H](O)C(C)(C)COP(=O)([O-])OP(=O)([O-])OC[C@H]1O[C@@H](N2C=NC3=C2N=CN=C3N)[C@H](O)[C@@H]1OP(=O)([O-])[O-]
- NAD(+) (MNXM8; chebi:57540), C21H26N7O14P2, charge -1, SMILES NC(=O)C1=CC=C[N+]([C@@H]2O[C@H](COP(=O)([O-])OP(=O)([O-])OC[C@H]3O[C@@H](N4C=NC5=C4N=CN=C5N)[C@H](O)[C@@H]3O)[C@@H](O)[C@H]2O)=C1
- S 3 Hydroxyhexacosyl CoA (MNXM91798; biggM:3hxccoa)
EC numbers: 1.1.1.35 (3-hydroxyacyl-CoA dehydrogenase)

The same reaction in each source database:
- BiGG HACD10p (3 hydroxyacyl CoA dehydrogenase 3 oxohexacosyl CoA peroxisomal): 3 Oxohexacosyl CoA C47H80N7O18P3S + H+ + Nicotinamide adenine dinucleotide - reduced = S  3 Hydroxyhexacosyl CoA C47H82N7O18P3S + Nicotinamide adenine dinucleotide
